Organism: Homo sapiens

Regulation collected from pathway and interaction resources:
1. FOXP3 (Forkhead box protein P3) regulates transcription of [this gene product] [HTRIdb; PMID 20554955]
2. HIF1A (Hypoxia-inducible factor 1-alpha) regulates transcription of [this gene product] [HTRIdb; PMID 19828020]
3. HNF4A (Hepatocyte nuclear factor 4-alpha) regulates transcription of [this gene product] [JASPAR, PAZAR, DoRothEA confidence C; PMID 21646355]
4. SMARCA4 (SWI/SNF-related matrix-associated actin-dependent regulator of chromatin subfamily A member 4) regulates transcription of [this gene product] [PAZAR; PMID 19505939]
5. Binding partners, no direction known: IKBKG [InnateDB, Lit-BM-17; PMID 20098747]

Intercellular roles and location: intracellular

Target: LZIC
Identifier: Q8WZA0
Protein name: Protein LZIC